Complex: ILK-SERCA2A-PLN complex
Species: Homo sapiens
Database: CORUM
Synonyms: ILK-ATP22A-PLN complex
Functions: Z disc; regulation of relaxation of cardiac muscle
Cell line: iPSC-derived cardiomyocytes
Purification: coimmunoprecipitation
Reference: PMID 25208486

Subunits (3):
- PLN (phospholamban): Phospholamban
- ATP2A2 (ATPase sarcoplasmic/endoplasmic reticulum Ca2+ transporting 2): Sarcoplasmic/endoplasmic reticulum calcium ATPase 2
- ILK (integrin linked kinase): Scaffold protein ILK
